Canonical Wnt signaling pathway
Human Colorectal Cancer from the Perspective of Mouse Models. Monika Stastna, et al. Genes (Basel). 2019 Oct;10(10):788. PMC6826908, Figure 1

The canonical Wnt signaling pathway. (a) In the absence of Wnt ligand, a cytosolic protein complex composed of adenomatous polyposis coli (APC), axis inhibition (Axin), casein kinase 1 α (CK1α), glycogen synthase kinase 3 β (GSK3β), and β-transducin repeat-containing E3 ubiquitin protein ligase (βTrCP) mediates phosphorylation and ubiquitination of β-catenin (β-cat). Phosphorylated β-catenin is subsequently degraded by the proteasome. In such a situation, transcription factors from the T-cell factor/lymphoid enhancer-binding factor (TCF/LEF) family are held in an inactive state by interaction with transcription repressor Groucho that blocks transcription of Wnt signaling target genes. (b) Binding of the Wnt ligand to receptor Frizzled and co-receptor low-density lipoprotein receptor-related protein (LRP) leads to LRP phosphorylation that induces Axin recruitment to the cell membrane. As a result, the destruction complex is disassembled and β-catenin translocates to the cell nucleus to activate, in cooperation with TCF/LEF factors, transcription of Wnt target genes. R-spondin (RSPO) ligand binds the leucine-rich repeat-containing G-protein coupled receptor (Lgr) 4/5, which results in internalization and subsequent proteasomal degradation of transmembrane E3 ubiquitin ligases zinc and ring finger 3 (ZNRF3) and ring finger 43 (RNF43). The ligases mediate turnover of the Wnt receptor Frizzled and their inhibition enhances Wnt signaling. (c) Truncated APC protein does not retain the ability to scaffold the destruction complex, resulting in β-catenin stabilization and aberrant expression of Wnt target genes, i.e., even without the presence of the Wnt ligand.

Text mining of the figure suggests these Homo sapiens genes: LGR4, LGR5, RNF43, ZNRF3, APC
